# KCNB1
Type: protein
Organism: Homo sapiens
Identifier: Q14721
Protein name: Potassium voltage-gated channel subfamily B member 1

Targets:
1. KCNB1 up-regulates the quantity of VAPA by relocalization. PMID 29941597
2. KCNB1 up-regulates the quantity of VAPB by relocalization. PMID 29941597